Pathway figure: Pancreatic cancers rely on autophagy and lysosomal scavenging
Paper: Harnessing metabolic dependencies in pancreatic cancers. Joel Encarnación-Rosado, et al. Nat Rev Gastroenterol Hepatol. ;18(7):482-492. PMC8249349, F2
Possible Homo sapiens genes, matched automatically to the figure's text: ULK1, MTOR, ATG13, ATG101, ATG14, ATG4B, ATG7, ATG3, ATG12, ATG5, ATG16L1, STX17
Possible Mus musculus genes, matched automatically to the figure's text: Ulk1, Mtor, Atg13, Atg101, Atg14, Atg4b, Atg7, Atg3, Atg12, Atg5, Atg16l1, Stx17

Caption: (A)The molecular mechanism of autophagy can be categorized by four main stages: initiation and/or elongation, closure, fusion with the lysosome, and degradation. Nutrient starvation is a major trigger for autophagy activation through mTOR and AMPK. A series of protein–lipid interactions convert pro-LC3B into LC3B-I by ATG4B. LC3B is subsequently conjugated into phosphatidylethanolamine (PE), producing LC3B-II, via ubiquitin conjugation-like E1-E2-E3 series enzymes ATG7, ATG3, and ATG12-ATG5-ATG16L1 respectively. LC3B-II is associated with the autophagosome and acts as a docking site for autophagy cargo receptors. Cargo, such as damaged proteins or organelles are sequestered in a double membrane vesicle called an autophagosome. Ultimately, the autophagosome fuses with the lysosome, and the content is degraded. Degraded products are shuttled back into the cytoplasm where they can be used in various metabolic pathways. Autophagy and lysosomal degradation can be inhibited by compounds such as hydroxychloroquine, Lys05, and bafilomycin (BAFA1). Other compound tools targeting other modulators of autophagy such as ATG4B inhibitors are currently being tested. (B) Macropinocytosis, a non-selective endocytic pathway, allows extracellular content, such as albumin, to be degraded by the lysosome and can provide amino acids and other metabolites to the cell. Macropinocytosis can be inhibited by EIPA (5-(N-ethyl-N-isopropyl)-Amiloride).
